CA on the regulation of CEBPB–NFKB interaction in the AD brain
Inhibition of the CEBPβ-NFκB interaction by nanocarrier-packaged Carnosic acid ameliorates glia-mediated neuroinflammation and improves cognitive function in an Alzheimer’s disease model. Wang Yi-Bin, et al. Cell Death Dis. 2022 Apr;13(4):318. PMC8989877, F9

A The increases of CEBPβ–NFκB interaction enhance NFκB DNA binding activity, facilitating the transcription of NFκB target genes. The upregulation of CEBPβ and NFκB downstream genes, proinflammatory cytokines, could increase the releases of inflammatory factor from the microbubbles or exosomes secreted by microglia or astrocytes. NFκB-mediated increases and activation of BACE1 prompt the amyloidogenic processing of APP, followed by the γ-secretase cleavage, leading to the Aβ production by the neuron. Chronic inflammatory conditions and Aβ depositions exacerbate the binding of CEBPβ-NFκB, deteriorating the AD-like pathology. B CA provides neuroprotective effects by preventing the nucleus translocation of NFκB, reducing the expressions of proinflammatory cytokines. Meanwhile, CA reduces the CEBPβ–NFκB interaction and alleviates Aβ aggregation via inhibiting the amyloidogenic proteolytic pathway of APP.
